Rab43 (MGI:MGI:1917084)
GO-CAM causal activity model. Organism: Mus musculus.

Annotated activities:
- Rab43 acts causally upstream of or within cellular response to type II interferon [direct assay: PMID 19144319]
Other statements:
- Rab43 (located in phagocytic vesicle) [direct assay: PMID 19144319]